MNXR199011: reaction in the MetaNetX namespace

Reaction: UDP + G13198 = G13197 + UDP-N-acetyl-D-galactosamine
Not balanced or not checked.
Compounds:
- UDP (MNXM1102130; keggG:G10619)
- G13198 (MNXM1566049; keggG:G13198)
- G13197 (MNXM1566048; keggG:G13197)
- UDP-N-acetyl-D-galactosamine (MNXM730213; keggG:G10611)
EC numbers: 2.4.1.-

The same reaction in each source database:
- KEGG R12819: UDP-N-acetyl-D-galactosamine + G13197 <=> UDP + G13198
